Organism: Homo sapiens
Source: HGNC, mainclass

Members (6):
- PITPNA, PITPNB, PITPNC1, PITPNM1, PITPNM2, PITPNM3

Category: Phosphatidylinositol transfer proteins